SynGO synapse annotation of Dact1
Organism: Mus musculus
Type: Gene Ontology causal activity model
Rationale: Fig.3: "Cortical interneurons from constitutive Dact1 mutant mice have fewer excitatory synapses on primary dendrites" Fig.4: "Reduction of excitatory synapses in Dact1 mutant cortical interneurons is cell-autonomous" - "In summary, we found significant reductions in the number of excitatory synapses on cultured cortical interneurons from IDact1-KO mutants, in which only interneurons have lost Dact1, while the number of inhibitory synapses on these dendrites showed a non-significant trend toward reduced numbers. " Fig.5: "Interneuron-specific Dact1 mutant mice (IDact1-KO) have fewer excitatory and inhibitory synapses along cortical interneuron dendrites" - "Interestingly, compared to results obtained in primary culture, in vivo there was a more pronounced and significant decrease (by ~23%) in the number of inhibitory synapses along dendrites of mutant interneurons compared to controls (co-localized inhibitory pre-synaptic (VGAT) and post-synaptic (Gephyrin) puncta: 3.62±0.30 per 10 um in IDact1-KO versus 4.69±0.43 in control, p=0.0471) (Figure 5F, G). For excitatory synapses, the results obtained in vivo were similar to in vitro: there were significant reductions (by ~28%) in the number of excitatory synapses along dendrites of mutant interneurons compared to controls (co-localized excitatory pre-synaptic (VGLUT1) and post-synaptic (PSD95) puncta: 4.62±0.64 per 10 um in IDact1-KO versus 6.42±0.52 in control, p=0.0368) (Figure 5F', G'). ". Experimental description: - "All mice were deeply anesthetized and decapitated ..."

Annotated activities:
1. activity of Dact1 [cell-based assay, confocal microscopy, knockout: PMID 23826333]
   part of: regulation of postsynapse organization (occurs in glutamatergic synapse (part of cerebral cortex)) [PMID 23826333]

Gene products: Dact1